Organism: Plasmodium falciparum 3D7
Source: Malaria Parasite Metabolic Pathways (MPMP)

Roles in the map and the genes that fill them:
- Mdv-1: PF3D7_1216500 (male development gene 1)
- Pf11.1: PF3D7_1038400 (gametocyte-specific protein)
- Pfg744: PF3D7_1477300 (Plasmodium exported protein (PHIST), unknown function)
- Pfg748: PF3D7_1477700 (Plasmodium exported protein (PHISTa), unknown function)
- PfGECO: PF3D7_1253000 (gametocyte exported protein 1 gametocyte erythrocyte cytosolic protein)
- PfgEXP10: PF3D7_0113900 (Plasmodium exported protein (hyp8))
- PfgEXP5: PF3D7_0936600 (Plasmodium exported protein (PHISTc), unknown function gametocyte exported protein 5)
- Pfs16: PF3D7_0406200 (parasitophorous vacuole membrane protein s16; sexual stage-specific protein s16)
- Rifin: PF3D7_1300600 (rifin PIR protein)
- SBP1: PF3D7_0501300 (skeleton-binding protein 1)
- STEVOR: PF3D7_0631900 (stevor PIR protein)

This is the pathway Protein export in gametocytes

Category: Genetic Information Processing > Gametocytogenesis
